A KEGG ortholog group

Functional classification
KEGG Orthology (KO) > Brite Hierarchies > Protein families: signaling and cellular processes > Cytokines and neuropeptides
Cytokines and neuropeptides > Neuropeptides > Unclassified

Name of this ortholog: neurexophilin-4
KEGG ortholog K25711
Symbol: NXPH4

Genes in model organisms
Homo sapiens (human): NXPH4
Mus musculus (house mouse): Nxph4
Rattus norvegicus (rat): Nxph4
Danio rerio (zebrafish): nxph4

References
Missler M and Sudhof TC. Neurexophilins form a conserved family of neuropeptide-like glycoproteins. J Neurosci 18:3630-8 (1998) PMID:9570794
